Organism: Plasmodium falciparum 3D7
Source: Malaria Parasite Metabolic Pathways (MPMP)

Proteins in the map:
- PF3D7_0103700: L-seryl-tRNA(Sec) kinase, putative
- PF3D7_0204100: sel1 repeat-containing protein, putative
- PF3D7_0210300: monocarboxylate transporter, putative
- PF3D7_0214400: protein ltv1, putative
- PF3D7_0216400: vacuolar protein sorting-associated protein 45, putative
- PF3D7_0508900: protein aap6
- PF3D7_0612700: 6-cysteine protein p12
- PF3D7_0717800: conserved Plasmodium protein, unknown function
- PF3D7_0721000: conserved Plasmodium membrane protein, unknown function
- PF3D7_0725100: conserved Plasmodium membrane protein, unknown function
- PF3D7_0807700: serine protease DegP
- PF3D7_0923400: conserved Plasmodium protein, unknown function
- PF3D7_1032600: conserved protein, unknown function
- PF3D7_1039000: serine/threonine protein kinase, FIKK family
- PF3D7_1113100: protein tyrosine phosphatase
- PF3D7_1121300: tyrosine kinase-like protein
- PF3D7_1131400: conserved Plasmodium protein, unknown function
- PF3D7_1136900: subtilisin-like protease 2
- PF3D7_1145600: TMEM65 domain-containing protein, putative
- PF3D7_1250100: osmiophilic body protein g377
- PF3D7_1335300: reticulocyte binding protein 2 homologue b, ALKBH5
- PF3D7_1335400: reticulocyte binding protein 2 homologue a
- PF3D7_1448400: ubiquitin-protein ligase, putative
- PF3D7_1475500: LCCL domain-containing protein

Pathway name: Proteins identified from extracellular culture supernatant

Category: Physiology > Protein Export
